# maltose transport system substrate-binding protein
KEGG ortholog K25086
Symbol: musE

## Functional classification
- KEGG Orthology (KO) > Brite Hierarchies > Protein families: signaling and cellular processes > Transporters
- Transporters > ABC transporters, prokaryotic type > Saccharide, polyol, and lipid transporters > Maltose transporter

## Cross-references
- COG: COG1653
- TC: 3.A.1.1.45

## References
- Henrich A et al. Maltose uptake by the novel ABC transport system MusEFGK2I causes increased expression of ptsG in Corynebacterium glutamicum. J Bacteriol 195:2573-84 (2013) doi:10.1128/JB.01629-12
